5alpha-Cholestan-3-one (cpd02073) in ModelSEED biochemistry

formula C27H46O, charge 0, mass 386.0; SMILES CC(C)CCC[C@@H](C)[C@H]1CC[C@H]2[C@@H]3CC[C@H]4CC(=O)CC[C@]4(C)[C@H]3CC[C@]12C; InChIKey PESKGJQREUXSRR-UXIWKSIVSA-N

Synonyms: coprostanone

KEGG C03238; MetaCyc CPD-1081; ChEBI 17762

Formed in:
- Acceptor + 5beta-cholestan-3beta-ol <=> 5alpha-Cholestan-3-one + Donor-H2 (rxn46227)
Consumed in:
- NADP + 5alpha-Cholestan-3-one <=> NADPH + H+ + Cholestenone (rxn01901, EC 1.3.1.22)